ADCY2 (Homo sapiens): relations recorded in PathBank
Pathway Commons derived these pairs by rule from the database's reactions. Any PMIDs belong to those reactions, and may not test the pair.

ADCY2 catalyses a step that follows the step catalysed by ACSS2; ITPK1; NAGK; NMNAT2; NT5C; PIK3CA; PKLR [PMID 1677768, 1896471, 2001286, 2040271, 2114169, 3104109 and 27 more].
ADCY2 catalyses a step that precedes the step catalysed by ACSS2; NMNAT2; QPRT; RAPGEF3.